Oxidative phosphorylation in Cratogeomys fumosus (Smoky pocket gopher) (Pappogeomys fumosus)

Class: Energy metabolism

Member: Cytochrome c oxidase subunit 1, gene MT-CO1, UniProt Q6EGJ1, EC 7.1.1.9
  4 Fe(II)-[cytochrome c] + O2 + 8 H(+)(in) => 4 Fe(III)-[cytochrome c] + 2 H2O + 4 H(+)(out) [RHEA:11436]
  Cofactors: heme, Cu cation
  Location: Mitochondrion inner membrane; Multi-pass membrane protein
  Function: Component of the cytochrome c oxidase, the last enzyme in the mitochondrial electron transport chain which drives oxidative phosphorylation. The respiratory chain contains 3 multisubunit complexes succinate dehydrogenase (complex II, CII), ubiquinol-cytochrome c oxidoreductase (cytochrome b-c1 complex, complex III, CIII) and cytochrome c oxidase (complex IV, CIV), that cooperate to transfer electrons derived from NADH and succinate to molecular oxygen, creating an electrochemical gradient over the inner membrane that drives transmembrane transport and the ATP synthase. Cytochrome c oxidase is the component of the respiratory chain that catalyzes the reduction of oxygen to water. Electrons originating from reduced cytochrome c in the intermembrane space (IMS) are transferred via the dinuclear copper A center (CU(A)) of subunit 2 and heme A of subunit 1 to the active site in subunit 1, a binuclear center (BNC) formed by heme A3 and copper B (CU(B)). The BNC reduces molecular oxygen to 2 water molecules using 4 electrons from cytochrome c in the IMS and 4 protons from the mitochondrial matrix.
  Evidence for the pathway: by similarity
